MNXR176523: N-methyl-L-glutamate synthase

Reaction: N-methyl-L-glutamate (MNXM2141) + NH4(+) (MNXM729302) = N(5)-methyl-L-glutamine (MNXM3307) + H2O (WATER)
Mass and charge balanced.
Compounds:
- N-methyl-L-glutamate (MNXM2141; chebi:29083), C6H10NO4, charge -1, SMILES C[NH2+][C@@H](CCC(=O)[O-])C(=O)[O-]
- NH4(+) (MNXM729302; chebi:28938), H4N, charge 1, SMILES [H][N+]([H])([H])[H]
- N(5)-methyl-L-glutamine (MNXM3307; chebi:58200), C6H12N2O3, charge 0, SMILES CNC(=O)CC[C@H]([NH3+])C(=O)[O-]
- H2O (WATER; mnx:WATER), H2O, charge 0, SMILES [H]O[H]
EC numbers: 2.1.1.21 (methylamine--glutamate N-methyltransferase)

The same reaction in each source database:
- ModelSEED rxn23236 (N-methyl-L-glutamate synthase; RXN-12902.c): H2O + N5-Methyl-L-glutamine = NH3 + N-Methyl-L-glutamate
- ModelSEED rxn43350: H2O + N5-Methyl-L-glutamine = N-Methyl-L-glutamate + NH4+
